Target: RMND1
Organism: Homo sapiens
Identifier: Q9NWS8
Protein name: Required for meiotic nuclear division protein 1 homolog

Regulation collected from pathway and interaction resources:
AR (Androgen receptor) regulates transcription of RMND1 [HTRIdb; PMID 20610535]

Intercellular roles and location: intracellular, transmembrane, transmembrane predicted